Target: SULT1A4
Organism: Homo sapiens
Identifier: P0DMN0
Protein name: Sulfotransferase 1A4

Regulation collected from pathway and interaction resources:
FOXP3 (Forkhead box protein P3) regulates transcription of SULT1A4 [HTRIdb; PMID 20554955]

Intercellular roles and location: intracellular